Regulon: cspA2 regulon
Species: Corynebacterium glutamicum ATCC 13032
Database: CoryneRegNet 7
Regulator gene: cg0371

Targets (1):
- aceB (cg2559): experimental, PMID 18051605
